Compound: Lauroyl peroxide
KEGG compound C19438
Also called: Dilauroyl peroxide

[Properties]
  Formula: C24H46O4
  Exact mass: 398.3396
  Mol weight: 398.62

[Cross-references]
  CAS: 105-74-8
  PubChem: 124490110
  ChEBI: 82479
